S-adenosyl-L-methionine:(S)-reticuline N-methyltransferase
KEGG reaction R11595

## Equation
S-Adenosyl-L-methionine + (S)-Reticuline <=> S-Adenosyl-L-homocysteine + (S)-Tembetarine

## Compounds
  S-Adenosyl-L-methionine (C00019, C15H22N6O5S)
  S-Adenosyl-L-homocysteine (C00021, C14H20N6O5S)
  (S)-Reticuline (C02105, C19H23NO4)
  (S)-Tembetarine (C21491, C20H26NO4)

## Substrate-product pairs
  S-Adenosyl-L-methionine / S-Adenosyl-L-homocysteine (RC00003)
  (S)-Reticuline / (S)-Tembetarine (RC02349)

## Enzymes
  reticuline N-methyltransferase (EC 2.1.1.337)

## Orthologs
  reticuline N-methyltransferase (RNMT, K21580)

## Cross-references
  RHEA: 51523
